Type: protein
Organism: Homo sapiens

Curated causal relations that act on it:
- CRH (Corticotropin-releasing hormone) up-regulates the activity of [this protein] by binding.
  Evidence (PMID 23504413; Homo sapiens): The actions of CRH are transduced through CRH receptors, which belong to the class II/secretin-like family of the G-protein coupled receptor (GPCR) superfamily (Martin et al. 2005). There are three types of CRH receptors – type 1 (CRHR1), type 2 ([this protein]) and type 3 (CRHR3). Among these, CRHR3 has not been identified in mammals.  CRH is a high-affinity ligand of CRHR1. It also binds to [this protein], but with lower affinity
- GABA-A (protein family: GABRP, GABRD, GABRA1, GABRB1, GABRG2, GABRR1, GABRB3, GABRR2, GABRA5, GABRA3, GABRA2, GABRB2, GABRA4, GABRE, GABRA6, GABRG1, GABRG3, GABRQ) down-regulates [this protein] (indirect).
  Evidence (PMID 33536967; Homo sapiens, hypothalamus): OT inhibits corticotropin-releasing factor (CRF) mRNA expression at the hypothalamus, resulting in antistress and anti-anxiety effects  It has been demonstrated that the inhibitory effect of OT on CRF mRNA expression is not a direct one on CRF neurons. GABAergic neurons are present in the surroundings of the PVN (peri-PVN). These GABA-projecting neurons into the PVN inhibits CRF expression via GABAA receptors
- GABA-A (a1-b1-g2) receptor (complex: GABRA1, GABRB1, GABRG2) down-regulates [this protein] (indirect).
  Evidence (PMID 33536967; Homo sapiens, hypothalamus): OT inhibits corticotropin-releasing factor (CRF) mRNA expression at the hypothalamus, resulting in antistress and anti-anxiety effects  It has been demonstrated that the inhibitory effect of OT on CRF mRNA expression is not a direct one on CRF neurons. GABAergic neurons are present in the surroundings of the PVN (peri-PVN). These GABA-projecting neurons into the PVN inhibits CRF expression via GABAA receptors
- GABA-A (a2-b1-g2) receptor (complex: GABRB1, GABRG2, GABRA2) down-regulates [this protein] (indirect).
  Evidence (PMID 33536967; Homo sapiens, hypothalamus): OT inhibits corticotropin-releasing factor (CRF) mRNA expression at the hypothalamus, resulting in antistress and anti-anxiety effects  It has been demonstrated that the inhibitory effect of OT on CRF mRNA expression is not a direct one on CRF neurons. GABAergic neurons are present in the surroundings of the PVN (peri-PVN). These GABA-projecting neurons into the PVN inhibits CRF expression via GABAA receptors
- GABA-A (a3-b1-g2) receptor (complex: GABRB1, GABRG2, GABRA3) down-regulates [this protein] (indirect).
  Evidence (PMID 33536967; Homo sapiens, hypothalamus): OT inhibits corticotropin-releasing factor (CRF) mRNA expression at the hypothalamus, resulting in antistress and anti-anxiety effects  It has been demonstrated that the inhibitory effect of OT on CRF mRNA expression is not a direct one on CRF neurons. GABAergic neurons are present in the surroundings of the PVN (peri-PVN). These GABA-projecting neurons into the PVN inhibits CRF expression via GABAA receptors
- GABA-A (a4-b1-g2) receptor (complex: GABRB1, GABRG2, GABRA4) down-regulates [this protein] (indirect).
  Evidence (PMID 33536967; Homo sapiens, hypothalamus): OT inhibits corticotropin-releasing factor (CRF) mRNA expression at the hypothalamus, resulting in antistress and anti-anxiety effects  It has been demonstrated that the inhibitory effect of OT on CRF mRNA expression is not a direct one on CRF neurons. GABAergic neurons are present in the surroundings of the PVN (peri-PVN). These GABA-projecting neurons into the PVN inhibits CRF expression via GABAA receptors
- GABA-A (a4-b2-d) receptor (complex: GABRD, GABRB2, GABRA4) down-regulates [this protein] (indirect).
  Evidence (PMID 33536967; Homo sapiens, hypothalamus): OT inhibits corticotropin-releasing factor (CRF) mRNA expression at the hypothalamus, resulting in antistress and anti-anxiety effects  It has been demonstrated that the inhibitory effect of OT on CRF mRNA expression is not a direct one on CRF neurons. GABAergic neurons are present in the surroundings of the PVN (peri-PVN). These GABA-projecting neurons into the PVN inhibits CRF expression via GABAA receptors
- GABA-A (a4-b3-d) receptor (complex: GABRD, GABRB3, GABRA4) down-regulates [this protein] (indirect).
  Evidence (PMID 33536967; Homo sapiens, hypothalamus): OT inhibits corticotropin-releasing factor (CRF) mRNA expression at the hypothalamus, resulting in antistress and anti-anxiety effects  It has been demonstrated that the inhibitory effect of OT on CRF mRNA expression is not a direct one on CRF neurons. GABAergic neurons are present in the surroundings of the PVN (peri-PVN). These GABA-projecting neurons into the PVN inhibits CRF expression via GABAA receptors
- GABA-A (a5-b1-g2) receptor (complex: GABRB1, GABRG2, GABRA5) down-regulates [this protein] (indirect).
  Evidence (PMID 33536967; Homo sapiens, hypothalamus): OT inhibits corticotropin-releasing factor (CRF) mRNA expression at the hypothalamus, resulting in antistress and anti-anxiety effects  It has been demonstrated that the inhibitory effect of OT on CRF mRNA expression is not a direct one on CRF neurons. GABAergic neurons are present in the surroundings of the PVN (peri-PVN). These GABA-projecting neurons into the PVN inhibits CRF expression via GABAA receptors
- GABA-A (a6-b1-g2) receptor (complex: GABRB1, GABRG2, GABRA6) down-regulates [this protein] (indirect).
  Evidence (PMID 33536967; Homo sapiens, hypothalamus): OT inhibits corticotropin-releasing factor (CRF) mRNA expression at the hypothalamus, resulting in antistress and anti-anxiety effects  It has been demonstrated that the inhibitory effect of OT on CRF mRNA expression is not a direct one on CRF neurons. GABAergic neurons are present in the surroundings of the PVN (peri-PVN). These GABA-projecting neurons into the PVN inhibits CRF expression via GABAA receptors
- GABA-A (a6-b2-d) receptor (complex: GABRD, GABRB2, GABRA6) down-regulates [this protein] (indirect).
  Evidence (PMID 33536967; Homo sapiens, hypothalamus): OT inhibits corticotropin-releasing factor (CRF) mRNA expression at the hypothalamus, resulting in antistress and anti-anxiety effects  It has been demonstrated that the inhibitory effect of OT on CRF mRNA expression is not a direct one on CRF neurons. GABAergic neurons are present in the surroundings of the PVN (peri-PVN). These GABA-projecting neurons into the PVN inhibits CRF expression via GABAA receptors
- GABA-A (a6-b3-d) receptor (complex: GABRD, GABRB3, GABRA6) down-regulates [this protein] (indirect).
  Evidence (PMID 33536967; Homo sapiens, hypothalamus): OT inhibits corticotropin-releasing factor (CRF) mRNA expression at the hypothalamus, resulting in antistress and anti-anxiety effects  It has been demonstrated that the inhibitory effect of OT on CRF mRNA expression is not a direct one on CRF neurons. GABAergic neurons are present in the surroundings of the PVN (peri-PVN). These GABA-projecting neurons into the PVN inhibits CRF expression via GABAA receptors

Regulated entity: CRHR2
Identifier: Q13324
Protein name: Corticotropin-releasing hormone receptor 2